Relations of Homo sapiens CAD in HumanCyc, through Pathway Commons
The pairs below are inferred automatically from reactions and complexes. Any citations are for those, not for the pair itself.

CAD catalyses a step that follows the step catalysed by ACY3 [PMID 19472, 2565865, 8252036, 8619816]; AGA [PMID 19472, 10571008]; ALDH6A1 [PMID 19472, 10947204]; ASPA [PMID 19472, 2995985, 4684686, 8619816, 16669630, 17027983 and 2 more]; ASPG [PMID 19472, 2995985, 4684686, 8619816, 24657844, 28542249]; ASRGL1 [PMID 19472, 2995985, 4684686, 8619816, 19839645, 22861376 and 2 more]; CPS1 [PMID 19472, 6249820, 7248316]; GLUL [PMID 19472, 4684686, 8551033, 8619816, 9359847, 16267323 and 1 more]; GOT1 [PMID 19472, 2225456, 2565865, 6930651, 7460273, 8619816]; GOT1L1 [PMID 19472]; SLC1A1 [PMID 19472, 2565865, 8619816, 14530974]; SLC1A2 [PMID 19472, 2565865, 8619816, 14530974]; SLC1A6 [PMID 19472, 2565865, 8619816, 14530974]; SLC38A1 [PMID 19472, 6469715, 10347152, 10747860, 10891391, 10930503 and 3 more]; SLC38A5 [PMID 19472, 6469715, 10347152, 10823827, 12845534]; SLC3A2 [PMID 19472, 6469715, 10347152, 10734121, 10863037, 11546643 and 2 more]; SLC4A10 [PMID 19472, 4684686, 8619816, 10362779, 14722772, 18319254]; SLC4A5 [PMID 19472, 11788353]; SLC4A8 [PMID 19472, 4684686, 8619816, 10362779, 11133997, 14722772 and 1 more]; SLC7A6 [PMID 19472, 6469715, 10347152, 11546643, 12739169, 14770309 and 2 more].
CAD catalyses a step that precedes the step catalysed by ABAT [PMID 19472]; EARS2 [PMID 19472]; EPRS1 [PMID 19472, 4684686, 8188258, 8619816]; FPGS [PMID 19472, 1409616, 4684686, 8619816, 8662720, 10777604]; GAD1 [PMID 19472, 1924293, 2565865, 4684686, 8088791, 8619816 and 4 more]; GAD2 [PMID 19472, 1924293, 4684686, 8088791, 8619816, 10673368 and 3 more]; GCLC [PMID 19472, 4684686, 7826375, 8619816, 9675072, 10515893 and 3 more]; GCLM [PMID 19472, 4684686, 7826375, 8619816, 9675072, 10515893 and 3 more]; GLUL [PMID 19472, 4684686, 8551033, 8619816, 9359847, 16267323 and 2 more]; GOT1 [PMID 19472, 2225456, 2565865, 3346220, 6930651, 7113743 and 4 more]; GOT1L1 [PMID 19472]; GPT [PMID 19472, 1931970, 4684686, 6469715, 8619816, 9119391 and 2 more]; GPT2 [PMID 19472, 6469715, 10347152, 11863375]; NAGS [PMID 19472, 7126172]; OTC [PMID 19472, 893420, 3782067]; PSAT1 [PMID 19472, 4684686, 8619816, 12633500]; RIMKLA [PMID 19472, 4684686, 8619816, 20657015, 21454531, 21644997]; SLC17A6 [PMID 19472, 4684686, 8619816, 8632143, 11432869, 11698620 and 3 more]; SLC17A7 [PMID 19472, 4684686, 8619816, 8632143, 11001057, 11432869 and 5 more]; SLC17A8 [PMID 19472, 4684686, 8619816, 8632143, 11432869, 11698620 and 4 more]; SLC3A2 [PMID 19472, 4684686, 6469715, 7358676, 8619816, 10347152 and 5 more]; SLC7A11 [PMID 19472, 4684686, 7358676, 8619816, 11417227, 14770310 and 1 more].